Transport, mitochondrial: reactions of human microbiome metabolites

Source: MiMeDB, the Microbial Metabolites Database

Reactions (main precursor => main product):
10-Formyltetrahydrofolate-[Glu](5) => 10-Formyltetrahydrofolate-[Glu](5); type: 5-glutamyl-10fthf transport, mitochondrial; found in 1 microbe; source VMH
10-Formyltetrahydrofolic acid => 10-Formyltetrahydrofolic acid; type: 10-formyltetrahydrofolate mitochondrial transport via diffusion; found in 1 microbe; source VMH
Calcidiol => Calcidiol; type: 25-hydroxyvitamin d3 transport in mitochondria; found in 1 microbe; source VMH
Calcidiol => Calcidiol; type: 25-hydroxyvitamin d3 transport from mitochondria; found in 1 microbe; source VMH
(S)-b-aminoisobutyric acid => (S)-b-aminoisobutyric acid; enzyme: 4-aminobutyrate aminotransferase; type: 3-amino-isobutyrate transport, mitochondrial; found in 1 microbe; source VMH
alpha-Ketoisovaleric acid => alpha-Ketoisovaleric acid; type: 3-methyl-2-oxobutanoate mitochondrial transport via proton symport; found in 1 microbe; source VMH
3-Methyl-2-oxovaleric acid => 3-Methyl-2-oxovaleric acid; type: 3-methyl-2-oxopentanoate mitochondrial transport via proton symport; found in 1 microbe; source VMH
3-Sulfinoalanine => 3-Sulfinoalanine; enzyme: solute carrier family 25 (aspartate/glutamate carrier), member 12; type: cysteinesulfinate-aspartate mitochondrial shuttle; found in 1 microbe; source VMH
gamma-Aminobutyric acid => gamma-Aminobutyric acid; type: 4-aminobutanoate mitochondrial transport via diffusion; found in 1 microbe; source VMH
Ketoleucine => Ketoleucine; type: 4-methyl-2-oxopentanoate mitochondrial transport via proton symport; found in 1 microbe; source VMH
Pentaglutamyl Folate (Thf) => Pentaglutamyl Folate (Thf); type: 5-glutamyl-thf transport, m mitochondrial; found in 1 microbe; source VMH
Aminoacetone => Aminoacetone; type: aminoacetone transport, mitochondrial; found in 1 microbe; source VMH
Acetoacetic acid => Acetoacetic acid; enzyme: solute carrier family 16 (monocarboxylate transporter), member 1; type: acetoacetate mitochondrial transport via h+ symport; found in 1 microbe; source VMH
Acetaldehyde => Acetaldehyde; type: acetaldehyde mitochondrial diffusion; found in 1 microbe; source VMH
Acetone => Acetone; enzyme: solute carrier family 16 (monocarboxylate transporter), member 1; type: acetone mitochondrial transport via proton symport; source VMH
L-Acetylcarnitine => L-Acetylcarnitine; enzyme: solute carrier family 25 (carnitine/acylcarnitine translocase), member 20; type: o-acetylcarnintine transport into mitochondria via diffusion; source VMH
Adenosine => Adenosine; enzyme: solute carrier family 29 (equilibrative nucleoside transporter), member 1; type: adenosine faciliated transport in mitochondria; source VMH
Oxoglutaric acid => Oxoglutaric acid; enzyme: solute carrier family 25 (mitochondrial carrier; dicarboxylate transporter), member 10; type: alpha-ketoglutarate/malate transporter; source VMH
S-Adenosylhomocysteine => S-Adenosylhomocysteine; enzyme: solute carrier family 25 (S-adenosylmethionine carrier), member 26; type: s-adenosyl-l-methionine reversible transport, mitochondrial; source VMH
L-Arginine => L-Arginine; enzyme: solute carrier family 25 (mitochondrial carrier; ornithine transporter) member 15; type: arginine mitochondrial transport via ornithine carrier; source VMH
L-Aspartic acid => L-Aspartic acid; enzyme: solute carrier family 25 (aspartate/glutamate carrier), member 12; type: aspartate-glutamate mitochondrial shuttle
ADP => ADP; enzyme: solute carrier family 25 (mitochondrial carrier; adenine nucleotide translocator), member 4; type: adp/atp transporter, mitochondrial; source KEGG; VMH
Adenosine triphosphate => Adenosine triphosphate; enzyme: solute carrier family 25 (mitochondrial thiamine pyrophosphate carrier), member 19; source VMH
dTDP => dTDP; enzyme: solute carrier family 25 (mitochondrial thiamine pyrophosphate carrier), member 19; source VMH
dUDP => dUDP; enzyme: solute carrier family 25 (mitochondrial thiamine pyrophosphate carrier), member 19; source VMH
dCDP => dCDP; enzyme: solute carrier family 25 (mitochondrial thiamine pyrophosphate carrier), member 19; source VMH
Deoxyadenosine triphosphate => Deoxyadenosine triphosphate; enzyme: solute carrier family 25 (mitochondrial thiamine pyrophosphate carrier), member 19; source VMH
dADP => dADP; enzyme: solute carrier family 25 (mitochondrial thiamine pyrophosphate carrier), member 19; source VMH
Deoxyuridine triphosphate => Deoxyuridine triphosphate; enzyme: solute carrier family 25 (mitochondrial thiamine pyrophosphate carrier), member 19; source VMH
Thymidine 5'-triphosphate => Thymidine 5'-triphosphate; enzyme: solute carrier family 25 (mitochondrial thiamine pyrophosphate carrier), member 19; source VMH
dCTP => dCTP; enzyme: solute carrier family 25 (mitochondrial thiamine pyrophosphate carrier), member 19; source VMH
dGTP => dGTP; enzyme: solute carrier family 25 (mitochondrial thiamine pyrophosphate carrier), member 19; source VMH